EC 1.4.5.1: D-amino acid dehydrogenase (quinone) (BRENDA)
Reaction: a D-amino acid + H2O + a quinone = a 2-oxo carboxylate + NH3 + a quinol
Class: Oxidoreductases > Acting on the CH-NH2 group of donors > With a quinone or other compound as acceptor
Synonyms: DadA
BRENDA pathways: alanine metabolism
KEGG pathways: Phenylalanine metabolism

Jones, H.; Venables, W.A. Effects of solubilization on some properties of the membrane-bound respiratory enzyme D-amino acid dehydrogenase of Escherichia coli (1983), FEBS Lett., 151, 189-192.
Organisms: Escherichia coli
Substrates and products: D-2-amino-n-butyrate + oxidized 2,6-dichlorophenolindophenol + H2O -> 2-oxobutyrate + NH3 + reduced 2,6-dichloroindophenol (38% of the activity compared to D-alanine); D-alanine + oxidized 2,6-dichloroindophenol + H2O -> pyruvate + NH3 + reduced 2,6-dichloroindophenol; D-asparagine + oxidized 2,6-dichlorophenolindophenol + H2O -> 2-oxosuccinamic acid + NH3 + reduced 2,6-dichlorophenolindophenol (26% of the activity compared to D-alanine); D-histidine + oxidized 2,6-dichloroindophenol + H2O -> 3-(1H-imidazol-4-yl)-2-oxopropanoate + NH3 + reduced 2,6-dichloroindophenol (8.5% of the activity compared to D-alanine); D-methionine + oxidized 2,6-dichloroindophenol + H2O -> 4-methylsulfanyl-2-oxobutanoate + NH3 + reduced 2,6-dichloroindophenol (35% of the activity compared to D-alanine); D-serine + oxidized 2,6-dichlorophenolindophenol + H2O -> 3-hydroxy-2-oxopropanoate + NH3 + reduced 2,6-dichlorophenolindophenol (20% of the activity compared to D-alanine)
Localisation: membrane
pH optimum: 7.9 (substrate: D-alanine, solubilized enzyme); 8.9 (substrate: D-alanine, native enzyme)
Thermal stability: integration of the enzyme within the membrane bilayer confers direct protection against thermal denaturation at 37°C; 37 °C (10 min, the solubilized enzyme loses 90% of initial activity, the native enzyme loses 20% of initial activity)

Olsiewski, P.J.; Kaczorowski, G.J.; Walsh, C. Purification and properties of D-amino acid dehydrogenase, an inducible membrane-bound iron-sulfur flavoenzyme from Escherichia coli B (1980), J. Biol. Chem., 255, 4487-4494.
Organisms: Escherichia coli B
Natural substrates and products: D-alanine + oxidized acceptor -> pyruvate + NH3 + reduced acceptor (the enzyme couples D-alanine oxidation to solute active transport in Escherichia coli B cytoplasmic membrane vesicles)
Substrates and products: D-2-amino-n-butyrate + oxidized 2,6-dichlorophenolindophenol + H2O -> 2-oxobutyrate + NH3 + reduced 2,6-dichloroindophenol (89% of the activity compared to D-alanine); D-alanine + oxidized 2,6-dichloroindophenol + H2O -> pyruvate + NH3 + reduced 2,6-dichloroindophenol; D-alanine + oxidized 2,6-dichlorophenolindophenol + H2O -> pyruvate + NH3 + reduced 2,6-dichlorophenolindophenol (r); D-alanine + oxidized coenzyme Q1 -> pyruvate + NH3 + reduced coenzyme Q1 (no activity with menaquinone or adriamycin); D-glutamine + oxidized 2,6-dichloroindophenol + H2O -> 4-carbamoyl-2-oxobutanoate + NH3 + reduced 2,6-dichloroindophenol; D-methionine + oxidized 2,6-dichloroindophenol + H2O -> 4-methylsulfanyl-2-oxobutanoate + NH3 + reduced 2,6-dichloroindophenol (97% of the activity compared to D-alanine); D-phenylalanine + oxidized 2,6-dichloroindophenol + H2O -> phenylpyruvate + NH3 + reduced 2,6-dichloroindophenol (as active as D-alanine); D-proline + oxidized 2,6-dichloroindophenol -> DELTA1-pyrroline-2-carboxylate + reduced 2,6-dichloroindophenol (28% of the activity compared to D-alanine); D-serine + oxidized 2,6-dichloroindophenol + H2O -> 3-hydroxy-2-oxopropanoate + NH3 + reduced 2,6-dichloroindophenol (29% of the activity compared to D-alanine); D-valine + oxidized 2,6-dichloroindophenol + H2O -> 2-oxoisopentanoate + NH3 + reduced 2,6-dichloroindophenol (11% of the activity compared to D-alanine)
Cofactors: FAD (iron-sulfur flavoprotein); ubiquinone (0.2 mM quinone stimulates reaction with D-alanine and oxidized 2,6-dichloroindophenol fold); ubiquinone-0 (0.2 mM quinone stimulates reaction with D-alanine and oxidized 2,6-dichloroindophenol 16fold); ubiquinone-1 (0.2 mM quinone stimulates reaction with D-alanine and oxidized 2,6-dichloroindophenol 25fold); ubiquinone-2 (0.2 mM quinone stimulates reaction with D-alanine and oxidized 2,6-dichloroindophenol 26fold); ubiquinone-3 (0.2 mM quinone stimulates reaction with D-alanine and oxidized 2,6-dichloroindophenol 21fold); ubiquinone-4 (0.2 mM quinone stimulates reaction with D-alanine and oxidized 2,6-dichloroindophenol 3fold); ubiquinone-5 (0.2 mM quinone stimulates reaction with D-alanine and oxidized 2,6-dichloroindophenol 2fold); ubiquinone-6 (0.2 mM quinone stimulates reaction with D-alanine and oxidized 2,6-dichloroindophenol 2fold); ubiquinone-7 (0.2 mM quinone stimulates reaction with D-alanine and oxidized 2,6-dichloroindophenol 2fold); ubiquinone-8 (0.2 mM quinone stimulates reaction with D-alanine and oxidized 2,6-dichloroindophenol 2fold)
Metals and ions: Iron (iron-sulfur flavoprotein)
Inhibitors (-): menaquinone
KM: 0.01 mM for oxidized 2,6-dichlorophenolindophenol (coenzyme Q mediated); 0.63 mM for oxidized 2,6-dichlorophenolindophenol (with D-alanine); 2 mM for D-alanine (with ferricyanide); 3 mM for D-alanine (with 2,6-dichlorophenolindophenol); 5.3 mM for D-alanine (with coenzyme Q); 6 mM for D-phenylalanine (with 2,6-dichlorophenolindophenol); 6.4 mM for D-alanine (with 2,6-dichlorophenolindophenol, coenzyme Q mediated); 11 mM for D-methionine (with 2,6-dichlorophenolindophenol); 12 mM for D-2-amino-n-butyrate (with 2,6-dichlorophenolindophenol); 14 mM for D-glutamine (with 2,6-dichlorophenolindophenol); 19 mM for D-serine (with 2,6-dichlorophenolindophenol); 40 mM for D-proline (with 2,6-dichlorophenolindophenol)
kcat: 3.17 s-1 for D-glutamine; 5.33 s-1 for D-serine; 8.33 s-1 for D-proline; 14.7 s-1 for D-phenylalanine; 15.5 s-1 for D-alanine; 15.7 s-1 for D-2-amino butyrate; 16 s-1 for D-methionine
Specific activity: 6.8 µmol/min/mg
Localisation: cytoplasmic membrane (associated)
Subunits: x * 45000 + x * 55000, SDS-PAGE
Molecular weight: 45000 Da (x * 45000 + x * 55000, SDS-PAGE); 55000 Da (x * 45000 + x * 55000, SDS-PAGE)
Storage: -20°C, 0.1 M potassium phosphate, pH 7.5, 0.02% Triton X-100, more than 1 mg protein/ml, stable for at least 3 months

Tanigawa, M.; Shinohara, T.; Saito, M.; Nishimura, K.; Hasegawa, Y.; Wakabayashi, S.; Ishizuka, M.; Nagata, Y.D D-Amino acid dehydrogenase from Helicobacter pylori NCTC 11637 (2010), Amino Acids, 38, 247-255.
Organisms: Helicobacter pylori
Protein: dadA (A3KEZ1) (NCTC 11637)
Substrates and products: D-Ala + oxidized coenzyme Q1 + H2O -> pyruvate + NH3 + reduced coenzyme Q1 (specific activity is 37% of that with D-proline); D-Phe + oxidized coenzyme Q1 + H2O -> phenylpyruvate + NH3 + reduced coenzyme Q1 (specific activity is 20% of that with D-proline); D-proline + oxidized coenzyme Q1 + H2O -> DELTA1-pyrroline-2-carboxylate + NH3 + reduced coenzyme Q1; D-Ser + oxidized coenzyme Q1 + H2O -> 3-hydroxy-2-oxopropanoate + NH3 + reduced coenzyme Q1 (specific activity is 7% of that with D-proline); activity with D-Val, D-Met, D-Glu, D-Asp, L-Pro and L-Ala is below 5% of the activity with D-Pro
Cofactors: FAD (flavoenzyme)
Metals and ions: Mg2+ and Ca2+ have no effect on DadA activity
Inhibitors (-): benzoate (0.1 mM, 98% inhibition); iodoacetamide (0.1 mM, 66% inhibition); iodoacetic acid (0.1 mM, 62% inhibition); EDTA, Mg2+ and Ca2+ have no effect on DadA activity; p-hydroxybenzoic acid (0.1 mM, 79% inhibition)
KM: 0.0082 mM for oxidized coenzyme Q1 (pH 8.0, 37°C); 40.2 mM for D-proline (pH 8.0, 37°C)
Specific activity: 6.22 µmol/min/mg
Subunits: x * 44000, SDS-PAGE; x * 46040, calculated from sequence
Molecular weight: 44000 Da (x * 44000, SDS-PAGE); 46040 Da (x * 46040, calculated from sequence)
pH optimum: 8
pH range: 7.5-8.5 (pH 7.5: about 50% of maximal activity, pH 8.5: about 45% of maximal activity)
Temperature optimum: 37 °C
Temperature range: 25-55 °C (25°C: about 50% of maximal activity, 55°C: about 65% of maximal activity)
Cloning: expression in Escherichia coli
Purification: from Helicobacter pylori and recombinant Escherichia coli cells
Names used: DadA

Magor, A.M.; Venables, W.A. Solubilization, purification and characterization of D-alanine dehydrogenase from Pseudomonas aeruginosa and effects of solubilization on its properties (1987), Biochimie, 69, 63-69.
Organisms: Pseudomonas aeruginosa
Substrates and products: D-2-amino-n-butyrate + oxidized 2,6-dichlorophenolindophenol + H2O -> 2-oxobutyrate + NH3 + reduced 2,6-dichloroindophenol (81% of the activity with D-alanine); D-alanine + oxidized 2,6-dichloroindophenol + H2O -> pyruvate + NH3 + reduced 2,6-dichloroindophenol; D-arginine + oxidized 2,6-dichlorophenolindophenol + H2O -> 2-oxo-5-guanidinopentanoate + NH3 + reduced 2,6-dichlorophenolindophenol (41% of the activity with D-alanine); D-asparagine + oxidized 2,6-dichlorophenolindophenol + H2O -> 2-oxosuccinamic acid + NH3 + reduced 2,6-dichlorophenolindophenol (96% of the activity with D-alanine); D-cycloserine + oxidized 2,6-dichloroindophenol + H2O -> ? (as a active as D-alanine); D-glutamine + oxidized 2,6-dichloroindophenol + H2O -> 4-carbamoyl-2-oxobutanoate + NH3 + reduced 2,6-dichloroindophenol (52% of the activity with D-alanine); D-methionine + oxidized 2,6-dichlorophenolindophenol + H2O -> 4-methylsulfanyl-2-oxobutanoate + NH3 + reduced 2,6-dichlorophenolindophenol (70% of the activity with D-alanine); D-phenylalanine + oxidized 2,6-dichloroindophenol + H2O -> phenylpyruvate + NH3 + reduced 2,6-dichloroindophenol (63% of the activity with D-alanine); D-proline + oxidized 2,6-dichlorophenolindophenol -> DELTA1-pyrroline-2-carboxylate + NH3 + reduced 2,6-dichlorophenolindophenol (19% of the activity with D-alanine); D-valine + oxidized 2,6-dichlorophenolindophenol + H2O -> 2-oxoisopentanoate + NH3 + reduced 2,6-dichlorophenolindophenol (26% of the activity with D-alanine)
Cofactors: FAD (flavoprotein)
KM: 15 mM for D-alanine (purified preparation); 26 mM for D-alanine (solubilized enzyme); 53 mM for D-alanine (native enzyme); 71 mM for D-glutamine; 200 mM for D-cycloserine
Specific activity: 0.653 µmol/min/mg
Localisation: membrane
Subunits: monomer (1 * 49000, SDS-PAGE)
Molecular weight: 49000 Da (SDS-PAGE)
pH optimum: 8.5
Thermal stability: association with the membrane bilayer protects the enzyme against thermal denaturation; 37 °C (60 min, solubilized enzyme loses 98% of its initial activity, the native enzyme loses 47% of its activity); 42 °C (10 min, solubilized enzyme loses 95% of its activity, the native enzyme loses 49% of its activity)
Stability: association with the membrane bilayer protects the enzyme against thermal denaturation

Deutch, C.E. Oxidation of 3,4-dehydro-D-proline and other D-amino acid analogues by D-alanine dehydrogenase from Escherichia coli (2004), FEMS Microbiol. Lett., 238, 383-389.
Organisms: Escherichia coli, Escherichia coli UMM5 (putA1::Tn5 proC24)
Natural substrates and products: 3,4-dehydro-DL-proline + oxidized 2,6-dichloroindophenol -> ? (when membrane fractions from Escherichia coli strain UMM5 (putA1::Tn5 proC24) lacking both L-proline dehydrogenase and L-DELTA1-pyrroline-5-carboxylate reductase are incubated with 3,4-dehydro-DL-proline, pyrrole-2-carboxylate is formed. Oxidation of 3,4-dehydro-DL-proline by membrane fractions from strain UMM5 is induced by growth in minimal medium containing D- or L-alanine. An Escherichia coli strain with no D-alanine dehydrogenase activity due to the dadA237 mutation is unable to oxidize either 3,4-dehydro-D-proline or D-alanine, as are spontaneous Dad- mutants of Escherichia coli strain UMM5. Membrane fractions containing D-alanine dehydrogenase also catalyze the oxidation of D-2-aminobutyrate, D-norvaline, D-norleucine, cis-4-hydroxy-D-proline, and DL-ethionine. D-Alanine dehydrogenase is responsible for the residual 3,4-dehydro-DL-proline oxidation activity in putA proC mutants of Escherichia coli. This enzyme plays a general role in the metabolism of D-amino acids and their analogues) [Escherichia coli, Escherichia coli UMM5 (putA1::Tn5 proC24)]
Inhibitors (-): D-alanine (oxidation of 3,4-dehydro-DL-proline by membrane fractions from strain UMM5 is competitively inhibited by D-alanine) [Escherichia coli]
Localisation: membrane [Escherichia coli]
pH optimum: 9 (oxidation of 3,4-dehydro-DL-proline by membrane fractions from strain UMM5 has a pH optimum of 9) [Escherichia coli]

Wild, J.; Klopotowski, T. D-Amino acid dehydrogenase of Escherichia coli K12: positive selection of mutants defective in enzyme activity and localization of the structural gene (1981), Mol. Gen. Genet., 181, 373-378.
Organisms: Escherichia coli K-12
Natural substrates and products: D-alanine + oxidized acceptor + H2O -> pyruvate + NH3 + reduced acceptor (the enzyme is inducible by L-alanine and repressible by glucose)
Substrates and products: beta-chloro-D-alanine + oxidized acceptor + H2O -> ? + NH3 + reduced acceptor (assayed in toluenized cells, reaction rate is 20% of the activity with D-alanine); D-alanine + oxidized acceptor + H2O -> pyruvate + NH3 + reduced acceptor (assayed in toluenized cells, formation of pyruvate is determined using 2,4-dinitrophenylhydrazine); D-arginine + oxidized acceptor + H2O -> 2-oxo-5-guanidinopentanoate + NH3 + reduced acceptor (assayed in toluenized cells, reaction rate is 2.9% of the activity with D-alanine); D-asparagine + oxidized acceptor + H2O -> 2-oxosuccinamic acid + NH3 + reduced acceptor (assayed in toluenized cells, reaction rate is 21% of the activity with D-alanine); D-cysteine + oxidized acceptor -> ? + NH3 + reduced acceptor (assayed in toluenized cells, reaction rate is 4.1% of the activity with D-alanine); D-ethionine + oxidized acceptor + H2O -> ? + NH3 + reduced acceptor (assayed in toluenized cells, reaction rate is 41% of the activity with D-alanine); D-histidine + oxidized acceptor + H2O -> 3-(1H-imidazol-4-yl)-2-oxopropanoate + NH3 + reduced acceptor (assayed in toluenized cells, reaction rate is 12% of the activity with D-alanine); D-leucine + oxidized acceptor + H2O -> 4-methyl-2-oxopentanoate + NH3 + reduced acceptor (assayed in toluenized cells, reaction rate is 20% of the activity with D-alanine); D-methionine + oxidized acceptor + H2O -> 4-methylsulfanyl-2-oxobutanoate + NH3 + reduced acceptor (assayed in toluenized cells, reaction rate is 39% of the activity with D-alanine); D-phenylalanine + oxidized acceptor + H2O -> phenylpyruvate + NH3 + reduced acceptor (assayed in toluenized cells, reaction rate is 72% of the activity with D-alanine); D-proline + oxidized acceptor -> DELTA1-pyrroline-2-carboxylate + reduced acceptor (assayed in toluenized cells, reaction rate is 2.6% of the activity with D-alanine); D-serine + oxidized acceptor + H2O -> 3-hydroxy-2-oxopropanoate + NH3 + reduced acceptor (assayed in toluenized cells, reaction rate is 13% of the activity with D-alanine); D-threonine + H2O + oxidized acceptor -> 3-hydroxy-2-oxobutanoate + NH3 + reduced acceptor (assayed in toluenized cells, reaction rate is 5.9% of the activity with D-alanine); D-valine + oxidized acceptor + H2O -> 2-oxoisopentanoate + NH3 + reduced acceptor (assayed in toluenized cells, reaction rate is 2.6% of the activity with D-alanine)
Localisation: membrane (enzyme activity depends on membrane integrity)
Names used: DadA